Organism: Buchnera aphidicola subsp. Cinara cedri (strain Cc)

Sub-pathway: L-isoleucine from 2-oxobutanoate
Step 3 of 4: Dihydroxy-acid dehydratase, gene ilvD (BCc_389), UniProt Q056W3, EC 4.2.1.9
  (2R)-2,3-dihydroxy-3-methylbutanoate => 3-methyl-2-oxobutanoate + H2O [RHEA:24809]
  (2R,3R)-2,3-dihydroxy-3-methylpentanoate => (S)-3-methyl-2-oxopentanoate + H2O [RHEA:27694]
  Cofactors: [2Fe-2S] cluster, Mg(2+)
  Function: Functions in the biosynthesis of branched-chain amino acids. Catalyzes the dehydration of (2R,3R)-2,3-dihydroxy-3-methylpentanoate (2,3-dihydroxy-3-methylvalerate) into 2-oxo-3-methylpentanoate (2-oxo-3-methylvalerate) and of (2R)-2,3-dihydroxy-3-methylbutanoate (2,3-dihydroxyisovalerate) into 2-oxo-3-methylbutanoate (2-oxoisovalerate), the penultimate precursor to L-isoleucine and L-valine, respectively.
  Evidence for the pathway: by sequence model

Pathway: L-isoleucine biosynthesis (amino-acid biosynthesis) in Buchnera aphidicola subsp. Cinara cedri (strain Cc).
